EC 3.4.16.5: carboxypeptidase C (BRENDA) (part 5 of 5)
Reaction: release of a C-terminal amino acid with broad specificity

Zhang, Q.; Han, P.; Huang, B.; Wang, Z.; Qiao, G.; Wang, P.; Qi, Z. Molecular cloning, characterization, and expression analysis of cathepsin A in the Chinese giant salamander Andrias davidianus (2017), J. Aquat. Anim. Health, 29, 199-207 .
Organisms: Andrias davidianus
Expression: After Aeromonas hydrophila infection, CtsA is significantly upregulated in lung, heart, muscle, and kidney and is downregulated in liver, spleen, and intestine, and exhibits no significant changes in stomach and skin
Source tissue: brain (highly expressed in spleen, followed by brain, intestine, and stomach); intestine (highly expressed in spleen, followed by brain, intestine, and stomach); spleen (highly expressed in spleen, followed by brain, intestine, and stomach); stomach (highly expressed in spleen, followed by brain, intestine, and stomach)
Subunits: x * 51000, calculated from sequence
pI: 6 (calculated from sequence)
Names used: CTSA

Petrera, A.; Kern, U.; Linz, D.; Gomez-Auli, A.; Hohl, M.; Gassenhuber, J.; Sadowski, T.; Schilling, O. Proteomic profiling of cardiomyocyte-specific cathepsin A overexpression links cathepsin A to the oxidative stress response (2016), J. Proteome Res., 15, 3188-3195 .
Organisms: Homo sapiens
Protein: CTSA (P10619)
Function: physiological function (mouse model of cardiomyocyte-specific human CTSA overexpression. CTSA strongly impairs the balance of the proteolytic system by upregulating proteases such as cathepsin B, cathepsin D, and cathepsin Z while downregulating numerous protease inhibitors. Cardiomyocyte-specific human CTSA overexpression strongly reduces the levels of numerous antioxidative stress proteins, i.e., peroxiredoxins and protein deglycase DJ-1. In vitro, using cultured rat cardiomyocytes, ectopic overexpression of CTSA results in accumulation of reactive oxygen species)
Cloning: overexpression in mouse and rat cardiomyocytes
Names used: CTSA

Ji, H.; Liu, Z.; Guo, J.; Zhou, Z. Cloning, expression, and characterization of carboxypeptidase Y from Actinomucor elegans PEP001 (2017), Mod. Food Sci. Technol., 33, 81-86 .
Organisms: Actinomucor elegans
pH optimum: 6
Temperature optimum: 45 °C
pH stability: 4-7
Thermal stability: 60 °C (inactivation)
Cloning: expression in Escherichia coli and Pichia pastoris